ubiquinol-6 bypass biosynthesis (eukaryotic)

Source: MetaCyc pathway diagram

Processes:
1. 4-amino-3-methoxybenzoate + all-trans-hexaprenyl diphosphate => diphosphate + 3-hexaprenyl-4-amino-5-methoxybenzoate
   catalysed by: hexaprenyl-diphosphate hexaprenyltransferase [mitochondrial inner membrane]
2. H+ + 3-hexaprenyl-4-amino-5-methoxybenzoate => CO2 + 2-hexaprenyl-6-methoxyaminobenzene
3. O2 + NADPH + H+ + 2-hexaprenyl-6-methoxyaminobenzene => NADP+ + 2-hexaprenyl-6-methoxyaminophenol + H2O
4. 2-hexaprenyl-6-methoxyaminophenol + SAM => 2-hexaprenyl-3-methyl-6-methoxyaminophenol + H+ + SAH
5. 2-hexaprenyl-3-methyl-6-methoxyaminophenol + H+ + H2O => ammonium + 6-methoxy-3-methyl-2-all-trans-hexaprenyl-1,4-benzoquinol
6. all-trans-hexaprenyl diphosphate + protocatechuate => 3,4-dihydroxy-5-all-trans-hexaprenylbenzoate + diphosphate
   catalysed by: hexaprenyl-diphosphate hexaprenyltransferase [mitochondrial inner membrane]
7. 3,4-dihydroxy-5-all-trans-hexaprenylbenzoate + SAM => H+ + 3-methoxy-4-hydroxy-5-all-trans-hexaprenylbenzoate + SAH
   catalysed by: hexaprenyldihydroxybenzoate methyltransferase [mitochondrial inner membrane]
8. vanillate + all-trans-hexaprenyl diphosphate => diphosphate + 3-methoxy-4-hydroxy-5-all-trans-hexaprenylbenzoate
   catalysed by: hexaprenyl-diphosphate hexaprenyltransferase [mitochondrial inner membrane]
9. 3-methoxy-4-hydroxy-5-all-trans-hexaprenylbenzoate + H+ => CO2 + 2-hexaprenyl-6-methoxyphenol
10. NADPH + 2-hexaprenyl-6-methoxyphenol + H+ + O2 => H2O + NADP+ + 2-methoxy-6-all trans-hexaprenyl-1,4-benzoquinol
11. H+ + 2-hexaprenyl-6-methoxyaminophenol + H2O => ammonium + 2-methoxy-6-all trans-hexaprenyl-1,4-benzoquinol
12. 2-methoxy-6-all trans-hexaprenyl-1,4-benzoquinol + SAM => SAH + H+ + 6-methoxy-3-methyl-2-all-trans-hexaprenyl-1,4-benzoquinol
   catalysed by: 2-hexaprenyl-6-methoxy-1,4-benzoquinol methyltransferase
13. A(H2) + O2 + 6-methoxy-3-methyl-2-all-trans-hexaprenyl-1,4-benzoquinol => 3-demethylubiquinol-6 + A + H2O
   catalysed by: 5-demethoxyubiquinol hydroxylase
14. 2 O2 + H+ + 2 NADPH + 2 SAM + all-trans-hexaprenyl diphosphate + 2,4-dihydroxybenzoate => 2 H2O + 3-demethylubiquinol-6 + 2 NADP+ + CO2 + diphosphate + 2 SAH
15. 3-demethylubiquinol-6 + SAM => SAH + ubiquinol-6 + H+
   catalysed by: hexaprenyldihydroxybenzoate methyltransferase [mitochondrial inner membrane]

Identifier: PWY-7233
